Acyl-[acyl-carrier-protein]--UDP-N-acetylglucosamine O-acyltransferase (lpxA, b0181, UniProt P0A722); also called UDP-N-acetylglucosamine acyltransferase

Organism: Escherichia coli K-12 MG1655
EC: 2.3.1.129
Location: Cytoplasm
General function: Involved in transferase activity
Specific function: Involved in the biosynthesis of lipid A, a phosphorylated glycolipid that anchors the lipopolysaccharide to the outer membrane of the cell

Reactions
(3R)-3-Hydroxytetradecanoyl-[acyl-carrier protein] + Uridine diphosphate-N-acetylglucosamine <=> Acyl-carrier protein + UDP-3-O-(3-Hydroxymyristoyl)-N-acetylglucosamine
Uridine diphosphate-N-acetylglucosamine + (3R)-3-hydroxymyristoyl-[acp] => a holo-[acyl-carrier protein] + UDP-3-O-[(3R)-3-hydroxymyristoyl]-N-acetyl-α-D-glucosamine
(R)-3-Hydroxytetradecanoyl-[acyl-carrier protein] + Uridine diphosphate-N-acetylglucosamine <=> acyl carrier protein + UDP-3-O-(3-Hydroxymyristoyl)-N-acetylglucosamine
(R)-3-hydroxytetradecanoyl-[acyl-carrier-protein] + Uridine diphosphate-N-acetylglucosamine => [acyl-carrier-protein] + UDP-3-O-(3-Hydroxymyristoyl)-N-acetylglucosamine

Pathways
Lipopolysaccharide biosynthesis (PW000831); lipopolysaccharide biosynthesis II (PW001905); lipopolysaccharide biosynthesis III (PW002059)

Metabolites
UDP-3-O-(3-Hydroxymyristoyl)-N-acetylglucosamine; UDP-3-O-[(3R)-3-hydroxymyristoyl]-N-acetyl-α-D-glucosamine; Uridine diphosphate-N-acetylglucosamine

Gene Ontology
Function: acyl-[acyl-carrier-protein]-UDP-N-acetylglucosamine O-acyltransferase activity; acyltransferase activity; catalytic activity; O-acyltransferase activity; transferase activity; transferase activity, transferring acyl groups; transferase activity, transferring acyl groups other than amino-acyl groups
Process: lipid biosynthetic process; lipid metabolic process; metabolic process; primary metabolic process

References
PMID 9278503, PMID 3277952, PMID 2824445, PMID 16738553, PMID 7481807